Compound: Isotonitazene
KEGG compound C22725
Also called: 1-(Diethylamino)ethyl-2-(4-isopropoxybenzyl)-5-nitrobenzimidazole

## Properties
  Formula: C23H30N4O3
  Exact mass: 410.2318
  Mol weight: 410.51

## Classification
  Narcotics and psychotropics in Japan [br08308.html] > Narcotics by Cabinet Order Article 1 (163 substances)

## Cross-references
  CAS: 14188-81-9
  PubChem: 497620080
  ChEBI: 234360
